EC 1.5.5.1: electron-transferring-flavoprotein dehydrogenase (BRENDA) (part 3 of 3)
Reaction: reduced electron-transferring flavoprotein + ubiquinone = electron-transferring flavoprotein + ubiquinol

Protein in Burkholderia cenocepacia K56-2: BCAL1468 (B4E7H3), BCAS0609 (B4EP03) [Bloodworth 2015]
Natural substrates and products in Burkholderia cenocepacia K56-2: reduced electron-transferring flavoprotein + ubiquinone -> electron-transferring flavoprotein + ubiquinol (group I electron-transferring flavoprotein, ETF) [Bloodworth 2015]
Substrates and products in Burkholderia cenocepacia K56-2: reduced electron-transferring flavoprotein + ubiquinone -> electron-transferring flavoprotein + ubiquinol [Bloodworth 2015]

Protein in Clostridioides difficile DSM 1296: A0A125V455 (subunit alpha, bifunctional electron transferring flavoprotein/butyryl-CoA dehydrogenase) [Demmer 2017]

References:
[Bloodworth 2015] Bloodworth, R.; Zlitni, S.; Brown, E.; Cardona, S. An electron transfer flavoprotein is essential for viability and its depletion causes a rod-to-sphere change in Burkholderia cenocepacia (2015), Microbiology, 161, 1909-1920 .
[Demmer 2017] Demmer, J.K.; Pal Chowdhury, N.; Selmer, T.; Ermler, U.; Buckel, W. The semiquinone swing in the bifurcating electron transferring flavoprotein/butyryl-CoA dehydrogenase complex from Clostridium difficile (2017), Nat. Commun., 8, 1577 .